Pathway figure: Different views of the Akt pathway/network
Paper: A Systems Biology View of Cancer. Reinhard Laubenbacher, et al. Biochim Biophys Acta. ;1796(2):129-139. PMC2782452, Figure 1
Candidate Homo sapiens genes, from OCR of the figure and alias matching: PTEN, BAD, MTOR, MDM2, TEC

Caption: Different views of the Akt pathway/network. Figure 1A. represents a schematic view of Akt and the other types of molecules it interacts with, based on information available in the literature. Figure 1B. was constructed using Ingenuity Pathway and data from [, ]. Figure 1C. was obtained using an implementation of the differential equations model in []. The simulated concentration curves of Akt (..), ERK (__), and MEK (--) for the first 30 minutes after the stimulation by a high dose of heregulin (HRG).
